GLUT4 translocation through AD-36 and metformin
Effect of Human Adenovirus 36 on Response to Metformin Monotherapy in Obese Mexican Patients with Type 2 Diabetes: A Prospective Cohort Study. José Carlos Tapia-Rivera, et al. Viruses. 2023 Jul;15(7). PMC10386570, F1

GLUT4 translocation through AD-36 and metformin. Insulin binding to its receptor activates a signaling pathway first regulated by a series of phosphorylation and then by adaptor protein recruitment; this pathway ultimately ends in GLUT4 translocation to cell membrane, which promotes glucose internalization. Abbreviations: IRS = insulin receptor substrate; PI3K = phosphoinositide 3-kinase; PIP2 = phosphatidylinositol-4,5-bisphosphate; PIP3 = phosphatidylinositol-3,4,5-trisphosphate; PDK1 = phosphoinositide-dependent kinase 1; Akt = protein kinase B; mTORC2 = mammalian target of rapamycin 2; AD-36 = adenovirus-36; e4orf1 = E4 open reading frame 1; PPAR-g = peroxisome proliferator-activated receptor-γ; GSV = GLUT4 storage vesicles; GLUT4 = glucotransporter 4; APS = adapter protein containing PH and SH2 domains; CAP = CBL-associated protein; c-CBL = cellular homolog of the transforming v-Cbl oncogene; CRK = adaptor protein CRK; C3G = guanine exchange factor C3G; TC10 = small GTP-binding protein TC10; Exo70 = subunit 70 of exocist complex. Modified from Sayem, 2018 [22]. (A). In vitro models have shown AD-36 interacts with insulin pathway and induces GLUT4 translocation through PPARγ upregulation, which favors GLUT4 transcription. Moreover, AD-36 E4orf1 gene also activates PI3K signaling and leads to GLUT4 translocation to cell membrane. (B). On the other hand, metformin intervenes in insulin signaling pathway in a different mechanism; it regulates CAP and c-CBL proteins and increases GLUT4 translocation from GSV to membrane

Candidate Homo sapiens genes, from OCR of the figure and alias matching: IARS1, IRS1, IRS2, IRS4, AKT1, AKT2, AKT3, SLC2A4, PDK1, PDPK1, MAPKAP1, MTOR, RICTOR, MLST8, PIK3CA, PIK3CB, PIK3CD, PIK3CG, PIK3R3, PIK3R4, PIK3R5, PIK3R6, PIK3R1, PIK3R2, RHOQ, MTG1, EXOC7, KLK3, SH2B2, RAPGEF1, CTAA1, LNPEP, SERPINB6, HACD1, CAP1, SORBS1, BRD4, CAP2, CRK, CBL
